STK11 (Homo sapiens): relations recorded in PhosphoSitePlus

STK11 changes the state of NUAK1 [PMID 14976552, 16488889, 19369195, 19927127, 20354225, 21317932]; PRKAA2 [PMID 8779952, 11018120, 11797013, 12391032, 12413941, 14511394 and 144 more]; TP53 [PMID 1406679, 8327466, 9254608, 9315650, 9363941, 9467949 and 426 more].
STK11 controls phosphorylation of BRSK1 [PMID 14976552, 16630837, 17482548, 17482549, 18339622, 19958286 and 2 more]; BRSK2 [PMID 14976552, 17482548, 17482549, 18339622, 23629625, 34936879]; CDKN1A [PMID 25329316]; CRTC1 [PMID 17525332, 18669648, 19276368, 19648646, 20010869, 23186163 and 6 more]; MARK1 [PMID 14976552, 17192257, 17573348, 18691976, 19276368, 19362540 and 20 more]; MARK2 [PMID 14976552, 17192257, 17573348, 18424437, 18691976, 19276368 and 25 more]; MARK3 [PMID 12879020, 14976552, 16964243, 17192257, 18669648, 18691976 and 22 more]; MARK4 [PMID 14676191, 14976552, 17192257, 18691976, 19276368, 19362540 and 19 more]; MELK [PMID 14976552, 16216881, 16628004, 29783958]; NUAK1 [PMID 14976552, 16488889, 19369195, 19927127, 20354225, 21317932]; NUAK2 [PMID 14976552]; PAK1 [PMID 20400510]; PRKAA1 [PMID 8779952, 11018120, 11797013, 12391032, 12944390, 14511394 and 119 more]; PRKAA2 [PMID 8779952, 11018120, 11797013, 12391032, 12413941, 14511394 and 144 more]; PRMT5 [PMID 30289978]; PTBP1 [PMID 20068231, 23911959, 26506913, 32645325, 35115536]; PTEN [PMID 10866658, 11035045, 11431330, 12077256, 12869565, 14976311 and 29 more]; SIK1 [PMID 14976552, 35413286, 36806887]; SIK2 [PMID 14976552, 23322770, 24841198, 27478041, 35413286]; SIK3 [PMID 14976552, 19369195, 22588126, 22617229, 23186163, 25850435 and 4 more]; SIRT1 [PMID 21712546, 22496350, 25159151, 34216621]; SMAD4 [PMID 20974850]; SNRK [PMID 15733851]; STRADA [PMID 12805220]; TP53 [PMID 1406679, 8327466, 9254608, 9315650, 9363941, 9467949 and 426 more].
STK11 controls phosphorylation of YAP1 [PMID 12535517, 16674116, 18565851, 18640976, 18669648, 19141641 and 175 more].
STK11 has its phosphorylation controlled by PIM1 [PMID 21281788, 34193159]; PRKACA [PMID 10642527, 16407220, 17255104, 17482548, 17482549, 17635921 and 13 more]; PRKCZ [PMID 16407220, 17255104, 17635921, 18321849, 18474592, 18482975 and 10 more].